Enzyme: INSR (insulin receptor)
Organism: Homo sapiens
Source: iPTMnet

Substrates (phosphorylation sites) (22):
- CALM1 (calmodulin 1): Y100 (HPRD); Y139 (HPRD); Y100 (SIGNOR); PMID 12153558, 16497976, 17016520, 17287340, 17389395, 18578522, 18669648, 18707149, 19901323, 20068231, 8639568, 3415247
- INSR (insulin receptor): Y1185 (HPRD); Y1189 (HPRD); Y1190 (HPRD); Y1355 (HPRD); Y1361 (HPRD); Y992 (HPRD); Y999 (HPRD); S1314 (neXtProt); S1332 (neXtProt); S1333 (neXtProt); S1348 (neXtProt); Y1185 (neXtProt); Y1189 (neXtProt); Y1190 (neXtProt); Y1355 (neXtProt); Y1361 (neXtProt); Y1185 (UniProt); Y1189 (UniProt); Y1190 (UniProt); Y1355 (UniProt); Y1361 (UniProt); Y999 (UniProt); PMID 16497976, 7806540, 19901323, 11401470, 8504096, 8496180, 2136851, 3038872, 14690593, 3166375
- GAB1 (GRB2 associated binding protein 1): Y242 (HPRD); Y285 (HPRD); Y373 (HPRD); Y447 (HPRD); Y472 (HPRD); Y589 (HPRD); Y627 (HPRD); Y659 (HPRD); Y619 (HPRD); Y657 (HPRD); Y689 (HPRD); PMID 10978177, 16497976, 17389395, 10734310, 17016520, 20068231, 18669648
- STAT5B (signal transducer and activator of transcription 5B): Y699 (neXtProt); PMID 12456798, 9428692
- IRS2 (insulin receptor substrate 2): Y628 (HPRD); Y632 (HPRD); Y675 (UniProt); PMID 9195949, 19901323, 20068231
- DOK1 (docking protein 1): Y362 (HPRD); Y398 (HPRD); Y362 (UniProt); Y398 (UniProt); PMID 11551902, 16497976, 19901323
- PTK2 (protein tyrosine kinase 2): Y576 (HPRD); Y577 (HPRD); PMID 17016520, 17389395, 19664994, 20068231, 7529876, 9507031
- CALM3 (calmodulin 3): Y100 (SIGNOR); PMID 3415247
- IRS1 (insulin receptor substrate 1): Y1229 (SIGNOR); Y896 (SIGNOR); Y612 (UniProt); Y632 (UniProt); Y896 (UniProt); Y941 (UniProt); PMID 12220227, 23401856, 20685959
- ADRB2 (adrenoceptor beta 2): Y132 (HPRD); Y141 (HPRD); Y350 (HPRD); Y354 (HPRD); PMID 8557631
- DKFZp666O0110: Y598 (HPRD); Y599 (HPRD); PMID 17016520, 17389395, 19664994, 20068231, 7529876, 9507031
- SHC1 (SHC adaptor protein 1): Y427 (HPRD); Y318 (HPRD); PMID 10482988, 10764799, 10816433, 10896916, 10921922, 11075717, 12237775, 16497976, 17016520, 17389395, 18452278, 18578522 and 10 more
- FABP4 (fatty acid binding protein 4): Y20 (HPRD); PMID 1648089, 8463311
- PIK3R3 (phosphoinositide-3-kinase regulatory subunit 3): Y341 (SIGNOR); PMID 7542745
- PTPN6 (protein tyrosine phosphatase non-receptor type 6): Y536 (HPRD); Y538 (HPRD); Y536 (neXtProt); Y536 (SIGNOR); PMID 16497976, 7512963, 8114715
- PTPN1 (protein tyrosine phosphatase non-receptor type 1): Y152 (HPRD); Y153 (HPRD); Y66 (HPRD); PMID 11106648, 11506178, 9355745
- CBL (Cbl proto-oncogene): Y371 (HPRD); Y371 (UniProt); PMID 10635327, 11997497
- CALM2 (calmodulin 2): Y100 (SIGNOR); PMID 3415247
- CEACAM1 (CEA cell adhesion molecule 1): Y493 (UniProt); Y520 (UniProt); PMID 18424730
- PIK3R1 (phosphoinositide-3-kinase regulatory subunit 1): Y368 (HPRD); Y580 (HPRD); Y607 (HPRD); Y310 (HPRD); Y337 (HPRD); Y98 (HPRD); Y280 (HPRD); Y307 (HPRD); Y68 (HPRD); PMID 14729945, 8385099, 16497976, 17016520, 17389395, 20068231
- STAT5A (signal transducer and activator of transcription 5A): Y694 (neXtProt); PMID 12456798
- PDPK1 (3-phosphoinositide dependent protein kinase 1): Y373 (UniProt); Y376 (UniProt); Y9 (UniProt); PMID 11481331
